Organism: Arabidopsis thaliana
Assembly: Heterotetramer

Components:
1. myo-inositol hexakisphosphate (CHEBI:17401), 1 copy
2. zinc(2+) (CHEBI:29105), 3 copies
3. ASK15 (SKP1-like protein 15, UniProt Q1PEL7), 1 copy
4. TIR1 (Protein TRANSPORT INHIBITOR RESPONSE 1, UniProt Q570C0), 1 copy
5. RBX1B (RING-box protein 1b, UniProt Q9M2B0), 1 copy
6. CUL2 (Cullin-2, UniProt Q9SRZ0), 1 copy

Ligands: indole-3-acetic acid (IAA) (CHEBI:16411)
EC: 2.3.2.27
Evidence: biological system reconstruction evidence based on inference from background scientific knowledge used in manual assertion (ECO:0005547)
References: PMID 21554755, PMID 17410169

Complex: SCF(TIR1) ubiquitin ligase complex, variant CUL2-RBX1B-ASK15
Complex Portal accession: CPX-1592
Also called: CRL1 complex; Cullin-RING Ligase 1 complex; Cullin-RING ubiquitin Ligase 1 complex; Cullin-Really Interesting New Gene E3 Ligase 1; Cullin-RING E3 ubiquitin ligase 1; SCF-TIR1 ubiquitin-ligase complex

SCF-TIR1 is a member of the SCF (Skp1-Cullin-F-box) E3 ubiquitin ligase family, which catalyse the last step of ubiquitination cascade, promoting transfer of ubiquitin from an E2 enzyme to form a covalent bond with a substrate lysine. It perceives auxin signal and degrades Aux/IAA transcription repressors.

Properties: CUL2 is elongated and functions as a scaffold in the complex. ASK16 binds to the N-terminal region of CUL2 and acts as an adapter recruiting the F-box protein TIR1 which binds to indole-3-acetic acid (IAA) and the substrate, Aux/IAA transcription repressors. RBX1B binds to the C-terminal cullin-homology domain of CUL2 and recruits E2 enzyme. The leucine-rich repeat domain of TIR1 contains an inositol hexakisphosphate co-factor and recognizes auxin and the Aux/IAA polypeptide substrate through a single surface pocket. Anchored to the base of the TIR1 pocket, auxin binds to a partially promiscuous site. Docked on top of auxin, the Aux/IAA substrate peptide occupies the rest of the TIR1 pocket and completely encloses the hormone-binding site. By filling in a hydrophobic cavity at the protein interface, auxin enhances the TIR1-substrate interactions by acting as a molecular glue.

Gene Ontology: response to auxin (GO:0009733); SCF ubiquitin ligase complex (GO:0019005); auxin-activated signaling pathway (GO:0009734)